signal transducer and activator of transcription 2
KEGG ortholog K11221
Symbol: STAT2

Pathways:
- Chemokine signaling pathway (map04062)
- Necroptosis (map04217)
- Osteoclast differentiation (map04380)
- Toll-like receptor signaling pathway (map04620)
- NOD-like receptor signaling pathway (map04621)
- C-type lectin receptor signaling pathway (map04625)
- JAK-STAT signaling pathway (map04630)
- Hepatitis C (map05160)
- Hepatitis B (map05161)
- Measles (map05162)
- Influenza A (map05164)
- Human papillomavirus infection (map05165)
- Kaposi sarcoma-associated herpesvirus infection (map05167)
- Herpes simplex virus 1 infection (map05168)
- Epstein-Barr virus infection (map05169)
- Coronavirus disease - COVID-19 (map05171)
- Pathways in cancer (map05200)

Diseases:
- Pseudo-TORCH syndrome (H00840)
- Disorders of innate immunity (H02525)

Functional classification:
- KEGG Orthology (KO) > Brite Hierarchies > Protein families: genetic information processing > Transcription factors
- Transcription factors > Eukaryotic type > beta-Scaffold factors with minor groove contacts > STAT

Genes in model organisms:
- Homo sapiens (human): STAT2
- Mus musculus (house mouse): Stat2
- Rattus norvegicus (rat): Stat2
- Danio rerio (zebrafish): stat2

References:
- Fu XY et al. The proteins of ISGF-3, the interferon alpha-induced transcriptional activator, define a gene family involved in signal transduction. Proc Natl Acad Sci U S A 89:7840-3 (1992) PMID:1502204
